Organism: Escherichia coli O157:H7

Member: Probable fructoselysine/psicoselysine transporter FrlA, gene frlA (Z4731), UniProt Q8X845
  N(6)-(D-fructosyl)-L-lysine(out) => N(6)-(D-fructosyl)-L-lysine(in) [RHEA:28454]
  N(6)-(D-psicosyl)-L-lysine(out) => N(6)-(D-psicosyl)-L-lysine(in) [RHEA:28450]
  Location: Cell inner membrane; Multi-pass membrane protein
  Function: Is likely involved in the transport of fructoselysine and psicoselysine to the cytoplasm, where they are degraded.
  Evidence for the pathway: by similarity
Regulator: Probable fructoselysine utilization operon transcriptional repressor, gene frlR (Z4736), UniProt Q8X835
  Function: May regulate the transcription of the frlABCDR operon, involved in the utilization of fructoselysine and psicoselysine.
  Evidence for the pathway: by similarity

Sub-pathway: D-glucose 6-phosphate and lysine from fructoselysine
Step 1 of 2: Fructoselysine 6-kinase, gene frlD (Z4734/Z4735), UniProt Q8X839, EC 2.7.1.218
  N(6)-(D-fructosyl)-L-lysine + ATP = N(6)-(6-phospho-D-fructosyl)-L-lysine + ADP + H(+) [RHEA:28378]
  Evidence for the pathway: by similarity
Step 2 of 2: Fructoselysine 6-phosphate deglycase, gene frlB (Z4732), UniProt Q8X844, EC 3.5.-.-
  N(6)-(6-phospho-D-fructosyl)-L-lysine + H2O = D-glucose 6-phosphate + L-lysine [RHEA:28382]
  Evidence for the pathway: by similarity

Pathway: fructoselysine degradation (carbohydrate metabolism) in Escherichia coli O157:H7.
